Reaction: 3-Hydroxy-L-kynurenine <=> 3-Hydroxykynurenamine + CO2
KEGG reaction R04172

[Equation]
3-Hydroxy-L-kynurenine <=> 3-Hydroxykynurenamine + CO2

[Compounds]
* CO2 (C00011, CO2)
* 3-Hydroxy-L-kynurenine (C03227, C10H12N2O4)
* 3-Hydroxykynurenamine (C05636, C9H12N2O2)

[Substrate-product pairs]
* 3-Hydroxy-L-kynurenine / 3-Hydroxykynurenamine (RC00299)

[Pathways]
* Tryptophan metabolism (map00380)

[Enzymes]
* (EC 4.1.1.-)
